L-valine biosynthesis in Mannheimia succiniciproducens (strain KCTC 0769BP / MBEL55E)

Class: Amino-acid biosynthesis

Sub-pathway: L-valine from pyruvate
Step 2 of 4: Ketol-acid reductoisomerase (NADP(+)), gene ilvC (MS0045), UniProt Q65WK8, EC 1.1.1.86
  (2R)-2,3-dihydroxy-3-methylbutanoate + NADP(+) = (2S)-2-acetolactate + NADPH + H(+) [RHEA:22068]
  (2R,3R)-2,3-dihydroxy-3-methylpentanoate + NADP(+) = (S)-2-ethyl-2-hydroxy-3-oxobutanoate + NADPH + H(+) [RHEA:13493]
  Cofactors: Mg(2+)
  Function: Involved in the biosynthesis of branched-chain amino acids (BCAA). Catalyzes an alkyl-migration followed by a ketol-acid reduction of (S)-2-acetolactate (S2AL) to yield (R)-2,3-dihydroxy-isovalerate. In the isomerase reaction, S2AL is rearranged via a Mg-dependent methyl migration to produce 3-hydroxy-3-methyl-2-ketobutyrate (HMKB). In the reductase reaction, this 2-ketoacid undergoes a metal-dependent reduction by NADPH to yield (R)-2,3-dihydroxy-isovalerate.
  Evidence for the pathway: by sequence model
Step 3 of 4: Dihydroxy-acid dehydratase, gene ilvD (MS2219), UniProt Q65QD4, EC 4.2.1.9
  (2R)-2,3-dihydroxy-3-methylbutanoate => 3-methyl-2-oxobutanoate + H2O [RHEA:24809]
  (2R,3R)-2,3-dihydroxy-3-methylpentanoate => (S)-3-methyl-2-oxopentanoate + H2O [RHEA:27694]
  Cofactors: [2Fe-2S] cluster, Mg(2+)
  Evidence for the pathway: by sequence model
